IscR regulon
Vibrio salmonicida LFI1238, RegPrecise 3

Biological process: Iron-sulfur cluster biogenesis
Effector: Iron-sulfur cluster redox state
Regulator family: Rrf2
Regulator locus tag: VSAL_I0716
Regulog: IscR - Vibrionales
Regulator type: Transcription factor
Regulation mode: activator (repressor)
Size: 10 genes in 3 operons
Method: comparative genomics reconstruction; positions are relative to the first gene's start codon

Regulated operons:
- nfuA. Site: TAATCATACTAATTTAGTCAGGTAT at -30 (score 4.9). Genes: nfuA (VSAL_I2911): NfuA Fe-S protein maturation.
- iscR-iscS-iscU-iscA-hscB-hscA-fdx-yfhJ. Sites: ATACTTGACTAAAATAGTAGGATAA at -94 (score 6.7); ATACTTGACCAAAATGGTCAGGTAT at -69 (score 7.2). Genes: iscR (VSAL_I0716): Iron-sulfur cluster regulator IscR; iscS (VSAL_I0717): Cysteine desulfurase (EC 2.8.1.7), IscS subfamily; iscU (VSAL_I0718): Iron-sulfur cluster assembly scaffold protein IscU; iscA (VSAL_I0719): Iron binding protein IscA for iron-sulfur cluster assembly; hscB (VSAL_I0720): Chaperone protein HscB; hscA (VSAL_I0721): Chaperone protein HscA; fdx (VSAL_I0722): ferredoxin, 2Fe-2S type, ISC system; yfhJ (VSAL_I0723): putative Fe-S cluster assembly protein.
- erpA. Site: ATACTTGAATGAAACAGTCAGGTAT at -75 (score 7). Genes: erpA (VSAL_I2571): ErpA, essential respiratory protein A / probable iron binding protein from the HesB_IscA_SufA family.
